Organism: Pediococcus pentosaceus (strain ATCC 25745 / CCUG 21536 / LMG 10740 / 183-1w)

Sub-pathway: (S)-lactate from pyruvate
Step 1 of 1: L-lactate dehydrogenase, gene ldh (PEPE_1554), UniProt Q03DZ7, EC 1.1.1.27
  (S)-lactate + NAD(+) = pyruvate + NADH + H(+) [RHEA:23444]
  Location: Cytoplasm
  Evidence for the pathway: by sequence model

Pathway: pyruvate fermentation to lactate (fermentation) in Pediococcus pentosaceus (strain ATCC 25745 / CCUG 21536 / LMG 10740 / 183-1w).
